Fur regulon
Trichodesmium erythraeum IMS101, RegPrecise 3

Biological process: Iron homeostasis
Effector: Iron ion, (Fe2+)
Regulator family: FUR
Regulator locus tag: Tery_1958, Tery_3404
Regulog: Fur - Cyanobacteria
Regulator type: Transcription factor
Regulation mode: repressor
Size: 15 genes in 15 operons
Method: comparative genomics reconstruction; positions are relative to the first gene's start codon

Regulated operons:
- ctaA. Sites: ATTGTTAAAATTATGAAAT at -278 (score 3.5); ATTAAAAAAAAATTTAAAA at -167 (score 3.3). Genes: ctaA (Tery_1780): Heme A synthase.
- psbC. Site: TTTACAAAAAATTTGTAAT at -195 (score 3.5). Genes: psbC (Tery_0513): photosystem II, chlorophyll-binding protein.
- afuC. Site: AATGAAAAAAATATTCAAT at -94 (score 5.1). Genes: afuC (Tery_3222): Predicted Fe(3+) ABC transport system, ATP-binding protein.
- psaA. Site: ATTGATAATTCTTTACAAC at -80 (score 4). Genes: psaA (Tery_4669): Photosystem I P700 chlorophyll A apoprotein A1.
- feoB. Site: TATTACATAATTTTTATAT at -43 (score 3). Genes: feoB (Tery_2878): Ferrous iron transport protein B.
- feoA. Site: TTTTCCAAATTTTTTCAGT at -270 (score 3.5). Genes: feoA (Tery_2879): Ferrous iron transport protein A.
- dpsA. Site: ATTTTTTAACAATTGAAAT at -285 (score 2.4). Genes: dpsA (Tery_4282): Nutrient stress-induced DNA-binding protein.
- ctaB. Site: AATTATAACCAGTTTCAAT at -41 (score 4.1). Genes: ctaB (Tery_1781): Protoheme IX farnesyltransferase.
- fdx. Site: GTTAATATTTTTTTATAAC at -35 (score 2.6). Genes: fdx (Tery_4504): Predicted ferredoxin.
- isiA. Site: TTTTATAATTTCTTTTAAA at -156 (score 3.2). Genes: isiA (Tery_1667): Photosystem II chlorophyll-binding protein.
- sufA. Site: ATTAAGAATAAATTGCAAT at -97 (score 4.4). Genes: sufA (Tery_3377): Fe ABC transport system, substrate-binding protein.
- chlH. Site: GTTTAAAATTTTTTGATAT at -65 (score 3). Genes: chlH (Tery_3224): Protoporphyrin IX magnesium chelatase, subunit H.
- SYNPCC7002_A0913. Site: TTTATGAAATATTTATGAT at -64 (score 2.4). Genes: SYNPCC7002_A0913 (Tery_4773): Conserved hypothetical protein.
- fur. Site: ATTGTGTATCATTGTCAAT at -44 (score 4.7). Genes: fur (Tery_1958): Ferric uptake regulator, Fur family.
- SYNPCC7002_A2351. Site: AATTAGATTAATTTTGAAT at -122 (score 4.2). Genes: SYNPCC7002_A2351 (Tery_2644): Conserved hypothetical protein.
